Relations of Homo sapiens ATP11C in Comparative Toxicogenomics Database, through Pathway Commons
This database curates links between chemicals and genes. Its gene-to-gene pairs are inferred by rule, often only because both genes are linked to the same chemical, so the cited papers may not show a direct effect.

ATP11C has its state changed by AQP7 [PMID 11972053, 32406909]; AQP9 [PMID 11972053, 19341753, 32406909]; AS3MT [PMID 28537708, 32406909]; CTSL [PMID 23968587, 32406909]; GSTO1 [PMID 16930657, 32406909]; PNP [PMID 12928150, 19248796, 32406909]; SLCO1B1 [PMID 16479312, 32406909].
ATP11C is affected by 17beta-estradiol [PMID 23019147, 32145629]; 5-aza-2'-deoxycytidine [PMID 23300844]; CGP 52608 [PMID 28238834]; FR900359 [PMID 37730182]; N(alpha)-methyl-L-tryptophan [PMID 31054353]; aflatoxin B1 [PMID 27153756]; amiodarone [PMID 19774075]; antimycin A [PMID 33512557]; aristolochic acid A [PMID 33212167]; arsenite(3-) [PMID 32406909]; azoxystrobin [PMID 33512557]; benzo[a]pyrene [PMID 27901495]; benzo[e]pyrene [PMID 30157460]; butanal [PMID 26079696]; cadmium dichloride [PMID 26472689]; cisplatin [PMID 23300844]; coumarin [PMID 35688186]; deguelin [PMID 33512557]; dicrotophos [PMID 28302478]; doxorubicin [PMID 29803840]; geldanamycin [PMID 26705709]; lead(0) [PMID 28903495]; methapyrilene [PMID 30157460]; paracetamol [PMID 21420995]; perfluorooctane-1-sulfonic acid [PMID 27153767].
ATP11C is affected by picoxystrobin [PMID 33512557]; rotenone [PMID 33512557]; tebufenpyrad [PMID 33512557]; temozolomide [PMID 31758290]; valproic acid [PMID 25979313].
ATP11C is in a complex with G3BP1; RORA.